# Epilepsy, Partial, with Variable Foci
Organism: Homo sapiens
Source: DisGeNet, disease

Members (3):
- DEPDC5, NPRL2, NPRL3